1-indanol
Rattus norvegicus, Comparative Toxicogenomics Database, MeSH C016515

Interactions in context:
- [AKR1B8 protein co-treated with NADP] affects the oxidation of 1-indanol (PMID 18845131)
